UMP biosynthesis via salvage pathway in Acinetobacter baumannii (strain ACICU)

Class: Pyrimidine metabolism

Sub-pathway: UMP from uracil
Step 1 of 1: Uracil phosphoribosyltransferase, gene upp (ACICU_00722), UniProt B2HU54, EC 2.4.2.9
  UMP + diphosphate = 5-phospho-alpha-D-ribose 1-diphosphate + uracil [RHEA:13017]
  Cofactors: Mg(2+)
  Regulation: Allosterically activated by GTP.
  Evidence for the pathway: by sequence model
